NHLRC3 (Homo sapiens): relations recorded in Comparative Toxicogenomics Database
Gene-to-gene relations here were derived automatically, often by joining two papers through a shared chemical. They need not mean that one gene acts on the other.

NHLRC3 has its expression controlled by INS [PMID 28628672]; PIK3CA [PMID 20453058].
NHLRC3 is affected by 3-isobutyl-1-methyl-7H-xanthine [PMID 28628672]; 4,4'-sulfonyldiphenol [PMID 28628672]; 5-aza-2'-deoxycytidine [PMID 23300844]; N(alpha)-methyl-L-tryptophan [PMID 31054353]; Resveratrol [PMID 23557933]; S-(1,2-dichlorovinyl)-L-cysteine [PMID 35811015]; acrylamide [PMID 32763439]; aflatoxin B1 [PMID 22100608, 27153756]; all-trans-retinoic acid [PMID 33167477]; bisphenol A [PMID 28628672]; cisplatin [PMID 23300844, 27392435]; copper(II) sulfate [PMID 19549813]; cyclosporin A [PMID 20106945, 25562108]; dexamethasone [PMID 28628672]; dicrotophos [PMID 28302478]; doxorubicin [PMID 29803840]; ethyl methanesulfonate [PMID 23649840]; formaldehyde [PMID 23649840]; fulvestrant [PMID 31601247]; indometacin [PMID 28628672]; leflunomide [PMID 28988120]; lipopolysaccharide [PMID 35811015]; methyl methanesulfonate [PMID 23649840]; methylarsonous acid [PMID 23487506]; paracetamol [PMID 21420995, 29067470].
NHLRC3 is affected by polychlorobiphenyl [PMID 21334430]; valproic acid [PMID 23179753].